ModelSEED biochemistry: compounds

15-hydroxy-(5Z,8Z,11Z,13E)-eicosatetraenoyl-CoA (cpd37554): formula C41H62N7O18P3S, charge -4; SMILES CCCCCC(O)/C=C/C=C\C/C=C\C/C=C\CCCC(=O)SCCNC(=O)CCNC(=O)[C@H](O)C(C)(C)COP(=O)([O-])OP(=O)([O-])OC[C@H]1O[C@@H](n2cnc3c(N)ncnc32)[C@H](O)[C@@H]1OP(=O)([O-])[O-]; InChIKey KEQIHYBJSHYRHT-YJSRCDSJSA-J; synonyms (5Z,8Z,11Z,13E)-15-hydroxyicosatetraenoyl-CoA(4-); 15-HETE-CoA(4-); ChEBI 136409; reaction: ATP + CoA + 15-hydroxy-(5Z,8Z,11Z,13E)-eicosatetraenoate <=> PPi + AMP + 15-hydroxy-(5Z,8Z,11Z,13E)-eicosatetraenoyl-CoA (rxn53261)
(19R,20S)-epoxy-(4Z,7Z,10Z,13Z,16Z)-docosapentaenoate (cpd37555): formula C22H31O3, charge -1; SMILES CC[C@@H]1O[C@@H]1C/C=C\C/C=C\C/C=C\C/C=C\C/C=C\CCC(=O)[O-]; InChIKey OSXOPUBJJDUAOJ-SDRHCZSHSA-M; synonyms (19R,20S)-EpDPE(1-); (4Z,7Z,10Z,13Z,16Z)-18-[(2R,3S)-3-ethyloxiran-2-yl]octadeca-4,7,10,13,16-pentaenoate; ChEBI 136410; reaction: O2 + Docosahexaenoic acid + reduced [NADPH--hemoprotein reductase] <=> H2O + H+ + (19R,20S)-epoxy-(4Z,7Z,10Z,13Z,16Z)-docosapentaenoate + oxidized [NADPH--hemoprotein reductase] (rxn53262)
(19S,20R)-epoxy-(4Z,7Z,10Z,13Z,16Z)-docosapentaenoate (cpd37556): formula C22H31O3, charge -1; SMILES CC[C@H]1O[C@H]1C/C=C\C/C=C\C/C=C\C/C=C\C/C=C\CCC(=O)[O-]; InChIKey OSXOPUBJJDUAOJ-MWEXLPNRSA-M; synonyms (19S,20R)-EpDPE(1-); (4Z,7Z,10Z,13Z,16Z)-18-[(2S,3R)-3-ethyloxiran-2-yl]octadeca-4,7,10,13,16-pentaenoate; ChEBI 136411; reaction: O2 + Docosahexaenoic acid + reduced [NADPH--hemoprotein reductase] <=> H2O + H+ + (19S,20R)-epoxy-(4Z,7Z,10Z,13Z,16Z)-docosapentaenoate + oxidized [NADPH--hemoprotein reductase] (rxn53263)
5'-phosphate 2'-deoxynucleoside residue (cpd37557): formula C5H7O6PR2, charge -2; SMILES *O[C@H]1C[C@H](*)O[C@@H]1COP(=O)([O-])[O-]; ChEBI 136412
adenosine-5'-diphospho-5'-(2'-deoxyribonucleoside) residue (cpd37558): formula C15H19N5O12P2R2, charge -2; SMILES *O[C@H]1C[C@H](*)O[C@@H]1COP(=O)([O-])OP(=O)([O-])OC[C@H]1O[C@@H](n2cnc3c(N)ncnc32)[C@H](O)[C@@H]1O; ChEBI 136413
adenosine-5'-diphospho-5'-ribonucleotide-(2'-deoxyribonucleotide) residue (cpd37559): formula C20H26N5O18P3R3, charge -3; SMILES *O[C@H]1C[C@H](*)O[C@@H]1COP(=O)([O-])O[C@H]1[C@@H](O)[C@H](*)O[C@@H]1COP(=O)([O-])OP(=O)([O-])OC[C@H]1O[C@@H](n2cnc3c(N)ncnc32)[C@H](O)[C@@H]1O; synonyms adenosine-5'-diphospho-5'-(ribonucleotide)-[DNA]; ChEBI 136414
5'-phosphate ribonucleotide-(2'-deoxyribonucleotide) residue (cpd37560): formula C10H14O12P2R3, charge -3; SMILES *O[C@H]1C[C@H](*)O[C@@H]1COP(=O)([O-])O[C@H]1[C@@H](O)[C@H](*)O[C@@H]1COP(=O)([O-])[O-]; ChEBI 136415
5'-end 2'-deoxyribonucleoside (cpd37561): formula C5H8O3R2, charge 0; SMILES *O[C@H]1C[C@H](*)O[C@@H]1CO; ChEBI 136416
guanosine-5'-diphospho-5'-(2'-deoxyribonucleoside) residue (cpd37562): formula C15H19N5O13P2R2, charge -2; SMILES *O[C@H]1C[C@H](*)O[C@@H]1COP(=O)([O-])OP(=O)([O-])OC[C@H]1O[C@@H](n2cnc3c(=O)[nH]c(N)nc32)[C@H](O)[C@@H]1O; ChEBI 136418
3'-end 2'-deoxyribonucleotide-3'-diphospho-5'-guanosine residue (cpd37563): formula C15H19N5O15P3R2, charge -3; SMILES *[C@H]1C[C@H](OP(=O)([O-])OP(=O)([O-])OC[C@H]2O[C@@H](n3cnc4c(=O)[nH]c(N)nc43)[C@H](O)[C@@H]2O)[C@@H](COP(*)(=O)[O-])O1; ChEBI 136419
3'-end 2'-deoxyribonucleotide 3'-phosphate residue (cpd37564): formula C5H7O8P2R2, charge -3; SMILES *[C@H]1C[C@H](OP(=O)([O-])[O-])[C@@H](COP(*)(=O)[O-])O1; ChEBI 136420
8,9-epoxy-(5Z,11Z,14Z,17Z)-eicosatetraenoate (cpd37565): formula C20H29O3, charge -1; SMILES CC/C=C\C/C=C\C/C=C\CC1OC1C/C=C\CCCC(=O)[O-]; InChIKey YKIOHMXLFWMWKD-JJUYGIQRSA-M; synonyms (+/-)8(9)-EETeTr; (+/-)8(9)-EpETE; (5Z)-7-{3-[(2Z,5Z,8Z)-undeca-2,5,8-trien-1-yl]oxiran-2-yl}hept-5-enoate; (5Z,11Z,14Z,17Z)-8,9-epoxyicosatetraenoate; 8(9)-EETeTr; 8(9)-EETeTr(1-); 8(9)-EpETE; 8(9)-EpETE(1-); MetaCyc CPD-24708; ChEBI 136439; reaction: O2 + Eicosapentaenoic acid + reduced [NADPH--hemoprotein reductase] <=> H2O + H+ + 8,9-epoxy-(5Z,11Z,14Z,17Z)-eicosatetraenoate + oxidized [NADPH--hemoprotein reductase] (rxn53272)
11,12-epoxy-(5Z,8Z,14Z,17Z)-eicosatetraenoate (cpd37566): formula C20H29O3, charge -1; SMILES CC/C=C\C/C=C\CC1OC1C/C=C\C/C=C\CCCC(=O)[O-]; InChIKey QHOKDYBJJBDJGY-BVILWSOJSA-M; synonyms (+/-)11(12)-EETeTr; (+/-)11(12)-EpETE; (5Z,8Z)-10-{3-[(2Z,5Z)-octa-2,5-dien-1-yl]oxiran-2-yl}deca-5,8-dienoate; 11(12)-EETeTr; 11(12)-EETeTr(1-); 11(12)-EpETE; 11(12)-EpETE(1-); 11,12-epoxy-(5Z,8Z,14Z,17Z)-icosatetraenoate; MetaCyc CPD-24709; ChEBI 136441; reaction: O2 + Eicosapentaenoic acid + reduced [NADPH--hemoprotein reductase] <=> H2O + H+ + 11,12-epoxy-(5Z,8Z,14Z,17Z)-eicosatetraenoate + oxidized [NADPH--hemoprotein reductase] (rxn53273)
N-octadecanoyl-sphinga-4E,14Z-dienine (cpd37569): formula C36H69NO3, charge 0; SMILES CCC/C=C\CCCCCCCC/C=C/[C@@H](O)[C@H](CO)NC(=O)CCCCCCCCCCCCCCCCC; InChIKey LBBFOWQGVUEADU-PLAFRHTASA-N; synonyms Cer(d18:2/18:0); N-[(2S,3R,4E,14Z)-1,3-dihydroxyoctadeca-4,14-dien-2-yl]octadecanamide; N-octadecanoyl-(4E,14Z)-sphinga-4,14-dienine; N-octadecanoyl-4E,14Z-sphingadienine; N-stearoyl-(4E,14Z)-sphinga-4,14-dienine; N-stearoyl-(4E,14Z)-sphingadienine; N-stearoyl-4E,14Z-sphingadienine; ChEBI 136461; reaction: strcoa + sphinga-4E,14Z-dienine <=> CoA + H+ + N-octadecanoyl-sphinga-4E,14Z-dienine (rxn55562)
mycobilin a (cpd37570): formula C34H32N4O7, charge -2; SMILES C=CC1=C(C)/C(=C/C2=N/C(=C\c3[nH]c(C(=O)c4[nH]c(C=O)c(C)c4C=C)c(C)c3CCC(=O)[O-])C(CCC(=O)[O-])=C2C)NC1=O; InChIKey FGIWERLBODFBEY-WFBNZKAHSA-L; ChEBI 136507; reaction: 3 O2 + Heme + 8 H+ + 3 Donor-H2 <=> 3 H2O + Fe+2 + 3 Sulfur-Acceptors + mycobilin a (rxn53286)
mycobilin b (cpd37571): formula C34H32N4O7, charge -2; SMILES C=CC1=C(C)C(=O)N/C1=C\c1[nH]c(/C=C2\N=C(C(=O)c3[nH]c(C=O)c(C=C)c3C)C(C)=C2CCC(=O)[O-])c(CCC(=O)[O-])c1C; InChIKey LMLDNIVBTHTSFX-POPOVHIPSA-L; ChEBI 136508; reaction: 3 O2 + Heme + 8 H+ + 3 Donor-H2 <=> 3 H2O + Fe+2 + 3 Sulfur-Acceptors + mycobilin b (rxn53287)
anaerobilin (cpd37574): formula C35H38N4O4, charge 0; SMILES C=CC1=C(C)C(C=C)[NH+]=C1/C=c1\[nH]/c(=C\C2=[NH+]/C(=C\c3[nH]cc(C=C)c3C)C(C)=C2CCC(=O)[O-])c(CCC(=O)[O-])c1C; InChIKey XCXDCXFCDADSKR-VTRMHZAASA-N; ChEBI 136517; reaction: 2 S-Adenosyl-L-methionine + Heme + 2 Reduced flavodoxin <=> S-Adenosyl-homocysteine + L-Methionine + 5'-Deoxyadenosine + Fe+2 + 2 Oxidized flavodoxin + anaerobilin (rxn48987)
11-hydroxy-(9Z,12Z)-octadecadienoate (cpd37575): formula C18H31O3, charge -1; SMILES CCCCC/C=C\C(O)/C=C\CCCCCCCC(=O)[O-]; InChIKey GIJZWHLTBMCTJV-GFCQZRJLSA-M; synonyms (+/-)11-HODE; (9Z,12Z)-11-hydroxyoctadeca-9,12-dienoate; 11-HODE; 11-HODE(1-); MetaCyc 11-HODE; ChEBI 136522; reaction: O2 + Linoleate + reduced [NADPH--hemoprotein reductase] <=> H2O + H+ + 11-hydroxy-(9Z,12Z)-octadecadienoate + oxidized [NADPH--hemoprotein reductase] (rxn53292)
7-hydroxy-(5Z,8Z,11Z,14Z)-eicosatetraenoate (cpd37576): formula C20H31O3, charge -1; SMILES CCCCC/C=C\C/C=C\C/C=C\C(O)/C=C\CCCC(=O)[O-]; InChIKey RXLAEFPIBOZBTL-UNXCDKAXSA-M; synonyms (+/-)7-HETE; (5Z,8Z,11Z,14Z)-7-hydroxyicosa-5,8,11,14-tetraenoate; (5Z,8Z,11Z,14Z)-7-hydroxyicosatetraenoate; 7-HETE; 7-hydroxy-(5Z,8Z,11Z,14Z)-icosatetraenoate; 7-hydroxyarachidonate; MetaCyc 7-HETE; ChEBI 136523; reaction: O2 + Arachidonate + reduced [NADPH--hemoprotein reductase] <=> H2O + H+ + 7-hydroxy-(5Z,8Z,11Z,14Z)-eicosatetraenoate + oxidized [NADPH--hemoprotein reductase] (rxn53293)
13-hydroxy-(5Z,8Z,11Z,14Z)-eicosatetraenoate (cpd37577): formula C20H31O3, charge -1; SMILES CCCCC/C=C\C(O)/C=C\C/C=C\C/C=C\CCCC(=O)[O-]; InChIKey SAKQICHVWOJSNI-BWWNDVLWSA-M; synonyms (+/-)13-HETE; (5Z,8Z,11Z,14Z)-13-hydroxyicosa-5,8,11,14-tetraenoate; (5Z,8Z,11Z,14Z)-13-hydroxyicosatetraenoate; 13-HETE; 13-hydroxy-(5Z,8Z,11Z,14Z)-icosatetraenoate; MetaCyc 13-HETE; ChEBI 136524; reaction: O2 + Arachidonate + reduced [NADPH--hemoprotein reductase] <=> H2O + H+ + 13-hydroxy-(5Z,8Z,11Z,14Z)-eicosatetraenoate + oxidized [NADPH--hemoprotein reductase] (rxn53294)
(R)-2-(phosphonomethyl)malate (cpd37578): formula C5H6O8P, charge -3; SMILES O=C([O-])CC(O)(CP(=O)([O-])O)C(=O)[O-]; InChIKey PHYKLCHCKYTLRX-YFKPBYRVSA-K; synonyms (2R)-2-hydroxy-2-[(hydroxyphosphinato)methyl]butanedioate; ChEBI 136541; reaction: H2O + Acetyl-CoA + 3-Phosphonopyruvate => CoA + H+ + (R)-2-(phosphonomethyl)malate (rxn53268)
(24S)-hydroxycholesterol 3,24-disulfate (cpd37582): formula C27H44O8S2, charge -2; SMILES CC(C)[C@H](CC[C@@H](C)[C@H]1CC[C@H]2[C@@H]3CC=C4C[C@@H](OS(=O)(=O)[O-])CC[C@]4(C)[C@H]3CC[C@]12C)OS(=O)(=O)[O-]; InChIKey ASFDNKQCXMJFKH-XWXSNNQWSA-L; synonyms (3beta,24S)-cholest-5-ene-3,24-diyl disulfate; ChEBI 136568; reaction: 3-phosphoadenylylsulfate + (24S)-hydroxycholesterol 24-sulfate <=> Adenosine 3-5-bisphosphate + H+ + (24S)-hydroxycholesterol 3,24-disulfate (rxn53306)
a 4-hydroxyacid (cpd37583): formula C4H4O3R3, charge -1; SMILES *C(O)C(*)C(*)C(=O)[O-]; synonyms 4-hydroxy monocarboxylic acid anions; 4-hydroxyacid anions; 4-hydroxycarboxylate; 4-hydroxycarboxylates; 4-hydroxycarboxylic acid anions; 4-hydroxymonocarboxylate; 4-hydroxymonocarboxylates; 4-hydroxymonocarboxylic acid anion; ChEBI 136596; reaction: H2O + Gamma-lactones <=> H+ + a 4-hydroxyacid (rxn48779)
16alpha-hydroxyestrone 3-O-(beta-D-glucuronate) (cpd37584): formula C24H29O9, charge -1; SMILES C[C@]12CC[C@@H]3c4ccc(O[C@@H]5O[C@H](C(=O)[O-])[C@@H](O)[C@H](O)[C@H]5O)cc4CC[C@H]3[C@@H]1C[C@@H](O)C2=O; InChIKey LUVBXKQCOJYEJY-OWYKRJLGSA-M; ChEBI 136635; reaction: UDPglucuronate + 16alpha-Hydroxyestrone => UDP + H+ + 16alpha-hydroxyestrone 3-O-(beta-D-glucuronate) (rxn53314)
16alpha-hydroxyestrone 16-O-(beta-D-glucuronate) (cpd37585): formula C24H29O9, charge -1; SMILES C[C@]12CC[C@@H]3c4ccc(O)cc4CC[C@H]3[C@@H]1C[C@@H](O[C@@H]1O[C@H](C(=O)[O-])[C@@H](O)[C@H](O)[C@H]1O)C2=O; InChIKey JLYJQBHANCHTOW-OWYKRJLGSA-M; synonyms 3-hydroxy-17-oxoestra-1,3,5(10)-trien-16alpha-yl beta-D-glucopyranosiduronate; ChEBI 136636; reaction: UDPglucuronate + 16alpha-Hydroxyestrone <=> UDP + H+ + 16alpha-hydroxyestrone 16-O-(beta-D-glucuronate) (rxn53315)
17alpha-estradiol 17-O-(beta-D-glucuronate) (cpd37586): formula C24H31O8, charge -1; SMILES C[C@]12CC[C@@H]3c4ccc(O)cc4CC[C@H]3[C@@H]1CC[C@H]2O[C@@H]1O[C@H](C(=O)[O-])[C@@H](O)[C@H](O)[C@H]1O; InChIKey MTKNDAQYHASLID-FNUZHIFDSA-M; synonyms 3-hydroxyestra-1,3,5(10)-trien-17alpha-yl beta-D-glucopyranosiduronate; ChEBI 136642; reaction: UDPglucuronate + 17alpha-Estradiol <=> UDP + H+ + 17alpha-estradiol 17-O-(beta-D-glucuronate) (rxn53375)
13(S)-hydroxy-(5Z,8Z,11Z,14Z)-eicosatetraenoate (cpd37588): formula C20H31O3, charge -1; SMILES CCCCC/C=C\[C@H](O)/C=C\C/C=C\C/C=C\CCCC(=O)[O-]; InChIKey SAKQICHVWOJSNI-ABTNKUQXSA-M; synonyms (5Z,8Z,11Z,13S,14Z)-13-hydroxyicosa-5,8,11,14-tetraenoate; (5Z,8Z,11Z,13S,14Z)-13-hydroxyicosatetraenoate; 13(S)-HETE; 13(S)-HETE(1-); 13(S)-hydroxy-(5Z,8Z,11Z,14Z)-icosatetraenoate; MetaCyc CPD-24572; ChEBI 136654; reaction: O2 + Arachidonate + reduced [NADPH--hemoprotein reductase] <=> H2O + H+ + 13(S)-hydroxy-(5Z,8Z,11Z,14Z)-eicosatetraenoate + oxidized [NADPH--hemoprotein reductase] (rxn53324)
(13R)-hydroxy-(9Z,11E)-octadecadienoate (cpd37589): formula C18H31O3, charge -1; SMILES CCCCC[C@@H](O)/C=C/C=C\CCCCCCCC(=O)[O-]; InChIKey HNICUWMFWZBIFP-PIHGWCCBSA-M; synonyms (13R)-HODE(1-); (9Z,11E,13R)-13-hydroxyoctadeca-9,11-dienoate; (9Z,11E,13R)-13-hydroxyoctadecadienoate; 13(R)-HODE; MetaCyc CPD-24624; ChEBI 136655; reaction: O2 + Linoleate + reduced [NADPH--hemoprotein reductase] <=> H2O + H+ + (13R)-hydroxy-(9Z,11E)-octadecadienoate + oxidized [NADPH--hemoprotein reductase] (rxn53322)
20-hydroxy prostaglandin E1 (cpd37590): formula C20H33O6, charge -1; SMILES O=C([O-])CCCCCC[C@H]1C(=O)C[C@@H](O)[C@@H]1/C=C/[C@@H](O)CCCCCO; InChIKey LDUBDFDZFOQXGF-HTGUDJHRSA-M; synonyms (11alpha,13E,15S)-11,15,20-trihydroxy-9-oxoprost-13-en-1-oate; (13E,15S)-11alpha,15,20-trihydroxy-9-oxoprost-13-en-1-oate; 20-hydroxy-PGE1(1-); 20-hydroxy-prostaglandin E1(1-); ChEBI 136661; reaction: O2 + Alprostadil + reduced [NADPH--hemoprotein reductase] <=> H2O + H+ + 20-hydroxy prostaglandin E1 + oxidized [NADPH--hemoprotein reductase] (rxn53327)